MNXR176969: RXN-7628.c

Reaction: caffeoyl-4'-hydroxyphenyllactate (MNXM10863) + NADP(+) (MNXM5) + H2O (WATER) = H(+) (MNXM1) + O2 (MNXM735438) + NADPH (MNXM738702) + 4-coumaroyl-4'-hydroxyphenyllactate (MNXM8142)
Mass and charge balanced.
Compounds:
- caffeoyl-4'-hydroxyphenyllactate (MNXM10863; metacycM:CPD-6979), C18H15O7, charge -1, SMILES O=C(/C=C/C1=CC(O)=C(O)C=C1)O[C@H](CC1=CC=C(O)C=C1)C(=O)[O-]
- NADP(+) (MNXM5; chebi:58349), C21H25N7O17P3, charge -3, SMILES NC(=O)C1=CC=C[N+]([C@@H]2O[C@H](COP(=O)([O-])OP(=O)([O-])OC[C@H]3O[C@@H](N4C=NC5=C4N=CN=C5N)[C@H](OP(=O)([O-])[O-])[C@@H]3O)[C@@H](O)[C@H]2O)=C1
- H2O (WATER; mnx:WATER), H2O, charge 0, SMILES [H]O[H]
- H(+) (MNXM1; mnx:PROTON), H, charge 1, SMILES [H+]
- O2 (MNXM735438; chebi:15379), O2, charge 0, SMILES O=O
- NADPH (MNXM738702; chebi:57783), C21H26N7O17P3, charge -4, SMILES NC(=O)C1=CN([C@@H]2O[C@H](COP(=O)([O-])OP(=O)([O-])OC[C@H]3O[C@@H](N4C=NC5=C4N=CN=C5N)[C@H](OP(=O)([O-])[O-])[C@@H]3O)[C@@H](O)[C@H]2O)C=CC1
- 4-coumaroyl-4'-hydroxyphenyllactate (MNXM8142; metacycM:CPD-6976), C18H15O6, charge -1, SMILES O=C(/C=C/C1=CC=C(O)C=C1)O[C@H](CC1=CC=C(O)C=C1)C(=O)[O-]

The same reaction in each source database:
- ModelSEED rxn24337 (RXN-7628.c): NADPH + O2 + H+ + 4-coumaroyl-4'-hydroxyphenyllactate = H2O + NADP + caffeoyl-4'-hydroxyphenyllactate
- ModelSEED rxn37790 (RXN-7628.r): NADPH + O2 + H+ + 4-coumaroyl-4'-hydroxyphenyllactate = H2O + NADP + caffeoyl-4'-hydroxyphenyllactate
